Organism: Aeropyrum pernix (strain ATCC 700893 / DSM 11879 / JCM 9820 / NBRC 100138 / K1)

Sub-pathway: L-isoleucine from 2-oxobutanoate
Step 3 of 4: Dihydroxy-acid dehydratase, gene ilvD (APE_0013.1), UniProt Q9YG88, EC 4.2.1.9
  (2R)-2,3-dihydroxy-3-methylbutanoate => 3-methyl-2-oxobutanoate + H2O [RHEA:24809]
  (2R,3R)-2,3-dihydroxy-3-methylpentanoate => (S)-3-methyl-2-oxopentanoate + H2O [RHEA:27694]
  Cofactors: [2Fe-2S] cluster, Mg(2+)
  Function: Functions in the biosynthesis of branched-chain amino acids. Catalyzes the dehydration of (2R,3R)-2,3-dihydroxy-3-methylpentanoate (2,3-dihydroxy-3-methylvalerate) into 2-oxo-3-methylpentanoate (2-oxo-3-methylvalerate) and of (2R)-2,3-dihydroxy-3-methylbutanoate (2,3-dihydroxyisovalerate) into 2-oxo-3-methylbutanoate (2-oxoisovalerate), the penultimate precursor to L-isoleucine and L-valine, respectively.
  Evidence for the pathway: by sequence model

Pathway: L-isoleucine biosynthesis (amino-acid biosynthesis) in Aeropyrum pernix (strain ATCC 700893 / DSM 11879 / JCM 9820 / NBRC 100138 / K1).
